# (4S)-4-Hydroxy-L-isoleucine
KEGG compound C20802
Also called: Hydroxyisoleucine

[Properties]
  Formula: C6H13NO3
  Exact mass: 147.0895
  Mol weight: 147.17

[Reactions]
  L-Isoleucine + 2-Oxoglutarate + Oxygen <=> (4S)-4-Hydroxy-L-isoleucine + Succinate + CO2 (R10723, EC 1.14.11.45)

[Cross-references]
  CAS: 55399-93-4
  PubChem: 254741269
